# AT1G03990, long-chain-alcohol oxidase FAO1 (Arabidopsis thaliana)

Lipid-related gene in the LIPID MAPS Proteome Database (LMP010573). Gene ID 839342. UniProt Q9ZWB9.

Synonyms: F21M11.7; F21M11_7
Alternate names: long-chain-alcohol oxidase FAO1
EC Number: 1.1.3.20
Catalytic Activity: A long-chain alcohol + O(2) = a long-chain aldehyde + H(2)O(2).
Function: Long-chain fatty alcohol oxidase involved in the omega- oxidation pathway of lipid degradation. {ECO:0000250}.
Similarity: Belongs to the GMC oxidoreductase family. {ECO:0000305}.
Subcellular Location: Membrane {ECO:0000305}; Multi-pass membrane protein {ECO:0000305}.
GO function: flavin adenine dinucleotide binding (IEA); long-chain-alcohol oxidase activity (IBA)
GO process: oxidation-reduction process (IBA)
GO component: integral component of membrane (IEA)
Domains: Alcohol dehydrogenase, long-chain fatty; Glucose-methanol-choline oxidoreductase, C-terminal; Glucose-methanol-choline oxidoreductase, N-terminal